# calpain, small subunit 2
KEGG ortholog K08584
Symbol: CAPNS2

Functional classification
* KEGG Orthology (KO) > Brite Hierarchies > Protein families: metabolism > Peptidases and inhibitors
* Peptidases and inhibitors > Cysteine peptidases > Family C2: calpain family

Genes in model organisms
* Homo sapiens (human): CAPNS2
* Mus musculus (house mouse): Capns2
* Rattus norvegicus (rat): Capns2

Cross-references
* GO: 0004198

References
* Schad E et al. A novel human small subunit of calpains. Biochem J 362:383-8 (2002) doi:10.1042/bj3620383
